Reaction: 2 Fe(2+) (MNXM1370983) + riboflavin (MNXM270) + 2 enterobactin (MNXM883) = 7 H(+) (MNXM1) + 4a,5-dihydroriboflavin (MNXM727501) + 2 Fe(III)-enterobactin (MNXM730708)
Mass and charge balanced.
Compounds:
- Fe(2+) (MNXM1370983; chebi:29033), Fe, charge 2, SMILES [Fe+2]
- riboflavin (MNXM270; chebi:57986), C17H19N4O6, charge -1, SMILES CC1=C(C)C=C2C(=C1)N=C1C(=O)[N-]C(=O)N=C1N2C[C@H](O)[C@H](O)[C@H](O)CO
- enterobactin (MNXM883; chebi:77805), C30H26N3O15, charge -1, SMILES O=C(N[C@H]1COC(=O)[C@@H](NC(=O)C2=CC=CC(O)=C2O)COC(=O)[C@@H](NC(=O)C2=C(O)C(O)=CC=C2)COC1=O)C1=CC=CC(O)=C1[O-]
- H(+) (MNXM1; mnx:PROTON), H, charge 1, SMILES [H+]
- 4a,5-dihydroriboflavin (MNXM727501; chebi:8798), C17H22N4O6, charge 0, SMILES CC1=C(C)C=C2C(=C1)NC1C(=O)NC(=O)N=C1N2C[C@H](O)[C@H](O)[C@H](O)CO
- Fe(III)-enterobactin (MNXM730708; chebi:28199), C30H21FeN3O15, charge -3, SMILES O=C1N[C@H]2COC(=O)[C@@H]3COC(=O)[C@H](COC2=O)NC(=O)C2=C4O[Fe-3]56(OC7=CC=CC1=C7O5)(OC1=CC=CC(=C1O6)C(=O)N3)OC4=CC=C2

The same reaction in each source database:
- ModelSEED: Reduced riboflavin + 2 Fe-enterochlin = 3 H+ + Riboflavin + 2 Enterobactin + 2 Fe+2

Names: Fe-enterobactin reduction (Fe(III)-unloading); FEENTERR3

Source identifiers: ModelSEED rxn08505
MetaNetX MNXR135815
